Heme A synthase (gene CTAA, UniProt Q6G011, HMDBP14068); also called HAS, Cytochrome aa3-controlling protein

Organism: Bartonella quintana str. Toulouse
EC: 1.17.99.9
Specific function: Catalyzes the oxidation of the C8 methyl side group on heme O porphyrin ring into a formyl group.
Domains: COX15-CtaA (PF02628)

Pathways
Biosynthesis of cofactors (map01240); Biosynthesis of secondary metabolites (map01110); heme A biosynthesis; Oxidative phosphorylation (map00190); Porphyrin and chlorophyll metabolism (map00860); Two-component system (map02020)

Gene Ontology
Biological process: heme a biosynthetic process
Cellular component: plasma membrane; integral to membrane
Molecular function: oxidoreductase activity, acting on the CH-CH group of donors

References
PMID 15210978